PRDX6 (Homo sapiens): relations recorded in PhosphoSitePlus

PRDX6 has its phosphorylation controlled by MAPK1 [PMID 19140803, 19664994, 23312004, 24275569, 25814448, 25850435 and 1 more].